EC 3.4.11.1: leucyl aminopeptidase (BRENDA) (part 10 of 19)
Reaction: release of an N-terminal amino acid, Xaa-/-Yaa-, in which Xaa is preferably Leu, but may be other amino acids including Pro although not Arg or Lys, and Yaa may be Pro. Amino acid amides and methyl esters are also readily hydrolysed, but rates on arylamides are exceedingly low

KM (continued):
- 17.5 mM for L-Leu-hydrazide; Bos taurus [Hanson 1976]
- 2 mM for L-Leu-Gly (mutant E429D, pH 9.2, 37°C); Solanum lycopersicum [Gu 2002]
- 2 mM for Leu-4-nitroanilide (Mg2+-Zn2+-enzyme form); Sus scrofa [Straeter 2004a]
- 2.2 mM for Leu-Gly (free recombinant enzyme, 37°C); Solanum lycopersicum [Gu 2000]
- 2.3 mM for Leu-Gly (pH 6.9, 25°C); Bos taurus [Cappiello 2004]
- 2.5 mM for Leu-Gly (pH 7.4, 25°C); Bos taurus [Cappiello 2004]
- 2.8 mM for L-Met-Gly (pH 6.9, 25°C); Bos taurus [Cappiello 2004]
- 2.9 mM for Leu-Leu (His-tagged recombinant enzyme, 37°C); Solanum lycopersicum [Gu 2000]
- 24.7 mM for L-Ala-4-nitroanilide (pH 7.5, 80°C); Thermotoga maritima [Ratnayake 2003]
- 3 mM for Asp-Ile-Gly-Gly (pH 8.5, 37°C, wild-type enzyme); Salmonella enterica [Mathew 2000]
- 3 mM for L-leucine-4-nitroanilide (pH 8.0, 31°C); Sus scrofa [Huang 2009]
- 3 mM for L-leucine-4-nitroanilide (pH not specified in the publication, temperature not specified in the publication); Sus scrofa [Yoon 2011]
- 3.2 mM for Leu-Gly (His-tagged recombinant enzyme, 37°C); Solanum lycopersicum [Gu 2000]
- 3.3 mM for Ala-Ala-Ala-Ala; Phaseolus vulgaris [Mikkonen 1992]
- 3.3 mM for Arg-Gly-Asp (His-tagged recombinant enzyme, 37°C); Solanum lycopersicum [Gu 2000]
- 3.6 mM for Lys-4-nitroanilide (pH 8.5, 37°C); Schizosaccharomyces pombe [Herrera-Camacho 2007]
- 3.7 mM for Arg-4-nitroanilide (pH 8.5, 37°C); Schizosaccharomyces pombe [Herrera-Camacho 2007]
- 3.7 mM for Leu-Gly-Gly; Phaseolus vulgaris [Mikkonen 1992]
- 342 mM for L-Leu-hydrazide; Acinetobacter calcoaceticus [Ludewig 1987]
- 35.8 mM for Leu-7-amino-4-trilfluoromethylcoumarin; Schistosoma mansoni [Xu 1990]
- 4 mM for Leu-Leu (pH 8.5, 37°C, wild-type enzyme); Salmonella enterica [Mathew 2000]
- 4.02 mM for leucinamide; Homo sapiens [Kohno 1986]
- 4.02 mM for leucinamide (similar value); Sus scrofa, Vibrio proteolyticus [Delange 1971, Prescott 1976]
- 4.1 mM for Leu-4-nitroanilide (Zn2+-Zn2+-enzyme form); Sus scrofa [Straeter 2004a]
- 4.2 mM for leucinamide; Homo sapiens [Kohno 1985]
- 4.4 mM for Met-4-nitroanilide (pH 8.5, 37°C); Schizosaccharomyces pombe [Herrera-Camacho 2007]
- 4.5 mM for Arg-Gly (His-tagged recombinant enzyme, 37°C); Solanum lycopersicum [Gu 2000]
- 4.5 mM for Leu-4-nitroanilide (pH 8.5, 37°C); Schizosaccharomyces pombe [Herrera-Camacho 2007]
- 5 mM for L-Lys-4-nitroanilide (pH 7.5, 35°C); Thermotoga maritima [Ratnayake 2003]
- 5 mM for Ser-Gly (pH 8.3, 25°C); Bos taurus [Cappiello 2004]
- 5.1 mM for L-Leu-Gly (mutant R431K, pH 9.2, 37°C); Solanum lycopersicum [Gu 2002]
- 5.2 mM for L-Ser-Gly (pH 7.4, 25°C); Bos taurus [Cappiello 2004]
- 6 mM for Asp-Leu-Lys (pH 8.5, 37°C, wild-type enzyme); Salmonella enterica [Mathew 2000]
- 6 mM for L-Leu-4-nitroanilide (Zn2+-Zn2+-enzyme form); Bos taurus [Ogata 1996]
- 6.3 mM for L-Leu-4-nitroanilide (pH 7.5, 35°C); Thermotoga maritima [Ratnayake 2003]
- 6.9 mM for alaninehydrazide; Acinetobacter calcoaceticus [Ludewig 1987]
- 7.2 mM for L-Leu-Gly (similar value); Vibrio proteolyticus, Lactobacillus acidophilus [Prescott 1976, Machuga 1984]
- 7.2 mM for Leu-Gly; Acinetobacter calcoaceticus [Ludewig 1987]
- 7.2 mM for Leu-Gly (similar value); Bos taurus [Hanson 1976]
- 8.4 mM for Leu-Gly (Mg2+-Zn2+-enzyme form); Sus scrofa [Straeter 2004a]
- 8.5 mM for L-Leu methyl ester; Vibrio proteolyticus [Prescott 1976]
- 8.6 mM for Gly-Leu (His-tagged recombinant enzyme, 37°C); Solanum lycopersicum [Gu 2000]
- 8.78 mM for Ala-4-nitroanilide (pH 7.0, 37°C); Cannabis sativa [Arima 2000]
- 8.8 mM for Leu-4-nitroanilide (pH 8.0, 37°C); Setaria cervi [Pokharel 2008]
- 8.9 mM for L-Lys-4-nitroanilide (pH 7.5, 80°C); Thermotoga maritima [Ratnayake 2003]
- 9.6 mM for Arg-Gly-Phe (His-tagged recombinant enzyme, 37°C); Solanum lycopersicum [Gu 2000]

kcat:
- 0.0002 s-1 for Ala-4-methylcoumaryl-7-amide; Plasmodium falciparum [Stack 2007]
- 0.0002 s-1 for L-phenylalanine-4-methylcoumarin-7-amide (pH 8.0, 37°C, recombinant GST-tagged enzyme); Toxoplasma gondii [Jia 2010]
- 0.00059 s-1 for Pro-4-methylcoumaryl-7-amide; Plasmodium falciparum [Stack 2007]
- 0.00145 s-1 for Phe-4-methylcoumaryl-7-amide; Plasmodium falciparum [Stack 2007]
- 0.0016 s-1 for L-proline-4-methylcoumarin-7-amide (pH 8.0, 37°C, recombinant GST-tagged enzyme); Toxoplasma gondii [Jia 2010]
- 0.002 s-1 for L-lysine-4-methylcoumaryl-7-amide (pH 8.5, 37°C); Cryptosporidium parvum [Kang 2011]
- 0.003 s-1 for Leu-4-nitroanilide (Zn2+-Zn2+-enzyme form); Sus scrofa [Straeter 2004a]
- 0.0094 s-1 for L-leucine-4-methylcoumaryl-7-amide (pH 8.0, 37°C, recombinant enzyme in presence of Zn2+ and Mg2+, best ion combination at metal binding sites 1 and 2); Plasmodium falciparum [Maric 2009]
- 0.01 s-1 for L-alanine-4-methylcoumaryl-7-amide (pH 8.5, 37°C); Cryptosporidium parvum [Kang 2011]
- 0.01 s-1 for L-Ile-4-nitroanilide (pH 8, 20°C); Clonorchis sinensis [Kang 2012]
- 0.01 s-1 for L-Thr-4-nitroanilide (pH 8, 20°C); Clonorchis sinensis [Kang 2012]
- 0.01 s-1 for L-Val-4-nitroanilide (pH 8, 20°C); Clonorchis sinensis [Kang 2012]
- 0.0104 s-1 for L-Lys-4-nitroanilide (pH 7.5, 35°C); Thermotoga maritima [Ratnayake 2003]
- 0.0157 s-1 for L-Leu-4-nitroanilide (pH 7.5, 35°C); Thermotoga maritima [Ratnayake 2003]
- 0.02 s-1 for L-Pro-4-nitroanilide (pH 8, 20°C); Clonorchis sinensis [Kang 2012]
- 0.02 s-1 for L-Thr-4-nitroanilide (pH 8, 20°C); Clonorchis sinensis [Kang 2012]
- 0.021 s-1 for L-Pro-4-nitroanilide (pH 7.5, 80°C); Thermotoga maritima [Ratnayake 2003]
- 0.03 s-1 for L-alanine-4-methylcoumarin-7-amide (pH 8.0, 37°C, recombinant GST-tagged enzyme); Toxoplasma gondii [Jia 2010]
- 0.039 s-1 for Leu-4-methylcoumaryl-7-amide; Plasmodium falciparum [Stack 2007]
- 0.04 s-1 for L-Phe-4-nitroanilide (pH 8, 20°C); Clonorchis sinensis [Kang 2012]
- 0.04 s-1 for Leu-4-nitroanilide (Mg2+-Zn2+-enzyme form); Sus scrofa [Straeter 2004a]
- 0.041 s-1 for L-arginine-4-methylcoumarin-7-amide (pH 8.0, 37°C, recombinant GST-tagged enzyme); Toxoplasma gondii [Jia 2010]
- 0.05 s-1 for L-Lys-4-nitroanilide (pH 8, 20°C); Clonorchis sinensis [Kang 2012]
- 0.05 s-1 for L-Phe-4-nitroanilide (pH 8, 20°C); Clonorchis sinensis [Kang 2012]
- 0.057-0.65 s-1 for L-Leu-7-amido-4-methylcoumarin (pH 8.0, 37°C, recombinant His-tagged enzyme); Leishmania major [Morty 2002]
- 0.07 s-1 for L-Lys-4-nitroanilide (pH 8, 20°C); Clonorchis sinensis [Kang 2012]
- 0.07 s-1 for L-Trp-7-amido-4-methylcoumarin (pH 8.0, 37°C, recombinant His-tagged enzyme); Leishmania amazonensis [Morty 2002]
- 0.075 s-1 for L-phenylalanine-4-methylcoumaryl-7-amide (pH 8.5, 37°C); Cryptosporidium parvum [Kang 2011]
- 0.078 s-1 for L-Ala-4-nitroanilide (pH 7.5, 80°C); Thermotoga maritima [Ratnayake 2003]
- 0.085 s-1 for L-methionine-4-methylcoumaryl-7-amide (pH 8.5, 37°C); Cryptosporidium parvum [Kang 2011]
- 0.089 s-1 for L-leucine-4-methylcoumarin-7-amide (pH 8.0, 37°C, recombinant GST-tagged enzyme); Toxoplasma gondii [Jia 2010]
- 0.09 s-1 for L-Ile-7-amido-4-methylcoumarin (pH 8.0, 37°C, recombinant His-tagged enzyme); Leishmania donovani [Morty 2002]
- 0.107 s-1 for L-leucine-4-methylcoumaryl-7-amide (pH 8.5, 37°C); Cryptosporidium parvum [Kang 2011]
- 0.12 s-1 for L-Ala-4-nitroanilide (pH 8, 20°C); Clonorchis sinensis [Kang 2012]
- 0.1204 s-1 for L-Leu-7-amido-4-methylcoumarin (pH 9, 37°C); Staphylococcus aureus [Carroll 2013]
- 0.13 s-1 for L-arginyl-7-amido-4-methylcoumarin (pH 8.0, 37°C, recombinant enzyme); Acanthamoeba castellanii [Lee 2015]
- 0.1395 s-1 for L-Arg-7-amido-4-methylcoumarin (pH 9, 37°C); Staphylococcus aureus [Carroll 2013]
- 0.1584 s-1 for hArg-7-amido-4-methylcoumarin (pH 9, 37°C); Staphylococcus aureus [Carroll 2013]
- 0.17 s-1 for Leu-p-nitroanilide (mutant enzyme N345L, in 20 mM Tris-HCl buffer (pH 8.0) containing 1 mM NiCl2); Geobacillus kaustophilus [Chi 2008]
- 0.18 s-1 for L-Met-4-nitroanilide (pH 8, 20°C); Clonorchis sinensis [Kang 2012]
- 0.19 s-1 for L-Ile-7-amido-4-methylcoumarin (pH 8.0, 37°C, recombinant His-tagged enzyme); Leishmania major, Leishmania amazonensis [Morty 2002]
- 0.194 s-1 for L-Lys-4-nitroanilide (pH 7.5, 80°C); Thermotoga maritima [Ratnayake 2003]
- 0.2 s-1 for L-Met-4-nitroanilide (pH 8, 20°C); Clonorchis sinensis [Kang 2012]
- 0.21 s-1 for L-Trp-7-amido-4-methylcoumarin (pH 8.0, 37°C, recombinant His-tagged enzyme); Leishmania donovani [Morty 2002]
- 0.22 s-1 for L-Trp-7-amido-4-methylcoumarin (pH 8.0, 37°C, recombinant His-tagged enzyme); Leishmania major [Morty 2002]
- 0.23 s-1 for L-Leu-4-nitroanilide (pH 8, 20°C); Clonorchis sinensis [Kang 2012]
- 0.27 s-1 for L-Leu-4-nitroanilide (pH 8, 20°C); Clonorchis sinensis [Kang 2012]
- 0.285 s-1 for L-Leu-4-nitroanilide (pH 7.5, 80°C); Thermotoga maritima [Ratnayake 2003]
- 0.33 s-1 for L-methionyl-7-amido-4-methylcoumarin (pH 8.0, 37°C, recombinant enzyme); Acanthamoeba castellanii [Lee 2015]
- 0.3952 s-1 for Phg-7-amido-4-methylcoumarin (pH 9, 37°C); Staphylococcus aureus [Carroll 2013]
- 0.41 s-1 for L-Leu-7-amido-4-methylcoumarin (pH 8.0, 37°C, recombinant His-tagged enzyme); Leishmania amazonensis [Morty 2002]
- 0.5 s-1 for Gly-Phe (Zn2+-Zn2+-enzyme form); Sus scrofa [Straeter 2004a]
- 0.52 s-1 for L-Leu-7-amido-4-methylcoumarin (pH 8.0, 37°C, recombinant His-tagged enzyme); Leishmania donovani [Morty 2002]
- 0.63 s-1 for Leu-p-nitroanilide (mutant enzyme N345Q, in 20 mM Tris-HCl buffer (pH 8.0) containing 1 mM NiCl2); Geobacillus kaustophilus [Chi 2008]
- 0.7 s-1 for L-Leu-4-nitroanilide (Zn2+-Zn2+-enzyme form); Bos taurus [Ogata 1996]
- 0.83 s-1 for L-leucyl-7-amido-4-methylcoumarin (pH 8.0, 37°C, recombinant enzyme); Acanthamoeba castellanii [Lee 2015]
- 1.3 s-1 for L-proline-4-methylcoumaryl-7-amide (pH 7.0, 37°C); Eisenia fetida [Chen 2011]
- 1.5 s-1 for L-valine-4-methylcoumaryl-7-amide (pH 7.0, 37°C); Eisenia fetida [Chen 2011]
- 1.61 s-1 for L-Ala-7-amido-4-methylcoumarin (pH 8.0, 37°C, recombinant His-tagged enzyme); Leishmania amazonensis [Morty 2002]
- 1.89 s-1 for L-Ala-7-amido-4-methylcoumarin (pH 8.0, 37°C, recombinant His-tagged enzyme); Leishmania major [Morty 2002]
- 100 s-1 for Cys-Gly (pH 7.4, 25°C); Bos taurus [Cappiello 2004]
- 108 s-1 for L-Leu-Gly (mutant E429D, pH 9.2, 37°C); Solanum lycopersicum [Gu 2002]
- 10860 s-1 for Gly-Gly (His-tagged recombinant enzyme, 37°C); Solanum lycopersicum [Gu 2000]
- 10900 s-1 for Gly-Gly (His-tagged recombinant enzyme, 37°C); Solanum lycopersicum [Gu 2000]
- 112 s-1 for L-leucylamide (native enzyme, pH 8.0, 25°C); Sus scrofa [Laslo 2009]
- 118 s-1 for Cys-Gly (pH 8.3, 25°C); Bos taurus [Cappiello 2004]
- 118.3 s-1 for Cys-Gly (pH 8.3, 25°C); Bos taurus [Cappiello 2004]
- 12.1 s-1 for L-arginine-4-methylcoumaryl-7-amide (pH 7.0, 37°C); Eisenia fetida [Chen 2011]
- 12.47 s-1 for L-Leu-7-amido-4-methylcoumarin (native enzyme, pH 7.5, 37°C); Trypanosoma cruzi [Cadavid-Restrepo 2011]
- 120 s-1 for L-Leu-Gly (wild-type, pH 9.2, 37°C); Solanum lycopersicum [Gu 2002]
- 13 s-1 for Asp-Leu-Lys (pH 8.5, 37°C, wild-type enzyme); Salmonella enterica [Mathew 2000]
- 13.8 s-1 for L-tyrosine-4-methylcoumaryl-7-amide (pH 7.0, 37°C); Eisenia fetida [Chen 2011]
- 135.8 s-1 for Met-Gly (pH 6.9, 25°C); Bos taurus [Cappiello 2004]
- 13500 s-1 for Arg-Gly (His-tagged recombinant enzyme, 37°C); Solanum lycopersicum [Gu 2000]
- 13520 s-1 for Arg-Gly (His-tagged recombinant enzyme, 37°C); Solanum lycopersicum [Gu 2000]
- 136 s-1 for Met-Gly (pH 6.9, 25°C); Bos taurus [Cappiello 2004]
- 13960 s-1 for Leu-Gly-Gly (His-tagged recombinant enzyme, 37°C); Solanum lycopersicum [Gu 2000]
- 14000 s-1 for Leu-Gly-Gly (His-tagged recombinant enzyme, 37°C); Solanum lycopersicum [Gu 2000]
- 14100 s-1 for Leu-Gly (His-tagged recombinant enzyme, 37°C); Solanum lycopersicum [Gu 2000]
- 14400 s-1 for Leu-Gly (free recombinant enzyme, 37°C); Solanum lycopersicum [Gu 2000]
- 14440 s-1 for Leu-Gly (free recombinant enzyme, 37°C); Solanum lycopersicum [Gu 2000]
- 1670 s-1 for Leu-Gly (Mg2+-Zn2+-enzyme form); Sus scrofa [Straeter 2004a]
- 17 s-1 for Ser-Gly (pH 7.4, 25°C); Bos taurus [Cappiello 2004]
- 17.3 s-1 for L-arginyl-7-amido-4-methylcoumarin (in 25 mM sodium phosphate buffer (pH 7.0) containing 1 mM dithiothreitol and 0.02% NaN3, at 37°C); Pagrus major [Wu 2008]
- 19 s-1 for L-Leu-4-nitroanilide (pH 7.5, 50°C, enzyme activated by heating at 70°C); Desulfurococcus amylolyticus [Slutskaya 2012]
- 191.7 s-1 for Leu-Gly (pH 6.9, 25°C); Bos taurus [Cappiello 2004]
- 192 s-1 for Leu-Gly (pH 6.9, 25°C); Bos taurus [Cappiello 2004]
- 19380 s-1 for Arg-Leu (His-tagged recombinant enzyme, 37°C); Solanum lycopersicum [Gu 2000]
- 19400 s-1 for Arg-Leu (His-tagged recombinant enzyme, 37°C); Solanum lycopersicum [Gu 2000]
- 198.8 s-1 for L-leucine-4-methylcoumaryl-7-amide (pH 8.0, 37°C, recombinant GST-tagged enzyme); Babesia gibsoni [Jia 2009]
- 2.01 s-1 for L-Ala-7-amido-4-methylcoumarin (pH 8.0, 37°C, recombinant His-tagged enzyme); Leishmania donovani [Morty 2002]
- 2.03 s-1 for L-proline-4-methylcoumaryl-7-amide (pH 8.0, 37°C, recombinant GST-tagged enzyme); Babesia gibsoni [Jia 2009]
- 2.19 s-1 for L-Cys-7-amido-4-methylcoumarin (pH 8.0, 37°C, recombinant His-tagged enzyme); Leishmania major [Morty 2002]
- 2.6 s-1 for Cys-Gly (pH 6.9, 25°C); Bos taurus [Cappiello 2004]
- 2.72 s-1 for L-Cys-7-amido-4-methylcoumarin (pH 8.0, 37°C, recombinant His-tagged enzyme); Leishmania amazonensis [Morty 2002]
- 2.94 s-1 for L-Ala-7-amido-4-methylcoumarin (pH 8.0, 37°C, recombinant His-tagged enzyme); Leishmania donovani, Leishmania major, Leishmania amazonensis [Morty 2002]
- 2.94 s-1 for L-Cys-7-amido-4-methylcoumarin (pH 8.0, 37°C, recombinant His-tagged enzyme); Leishmania major [Morty 2002]
- 24.61 s-1 for L-phenylalanine-4-methylcoumaryl-7-amide (pH 8.0, 37°C, recombinant GST-tagged enzyme); Babesia gibsoni [Jia 2009]
- 26 s-1 for Asp-Ile-Gly-Gly (pH 8.5, 37°C, wild-type enzyme); Salmonella enterica [Mathew 2000]
- 26.4 s-1 for L-leucyl-7-amido-4-methylcoumarin (in 25 mM sodium phosphate buffer (pH 7.0) containing 1 mM dithiothreitol and 0.02% NaN3, at 37°C); Pagrus major [Wu 2008]
- 270 s-1 for Leu-Phe (Zn2+-Zn2+-enzyme form); Sus scrofa [Straeter 2004a]
- 3-6 s-1 for L-Cys-7-amido-4-methylcoumarin (pH 8.0, 37°C, recombinant His-tagged enzyme); Leishmania donovani, Leishmania amazonensis [Morty 2002]
- 3.3 s-1 for L-Met-7-amido-4-methylcoumarin (pH 8.0, 37°C, recombinant His-tagged enzyme); Leishmania donovani, Leishmania amazonensis [Morty 2002]
- 3.34 s-1 for L-Cys-7-amido-4-methylcoumarin (pH 8.0, 37°C, recombinant His-tagged enzyme); Leishmania donovani [Morty 2002]
- 30 s-1 for L-Leu-Gly (mutant R431K, pH 9.2, 37°C); Solanum lycopersicum [Gu 2002]
- 34.6 s-1 for L-leucine-4-methylcoumaryl-7-amide (pH 7.0, 37°C); Eisenia fetida [Chen 2011]
- 34.84 s-1 for L-Leu-7-amido-4-methylcoumarin (recombinant enzyme, pH 7.5, 37°C); Trypanosoma cruzi [Cadavid-Restrepo 2011]
- 34490 s-1 for Leu-Leu (His-tagged recombinant enzyme, 37°C); Solanum lycopersicum [Gu 2000]
- 34500 s-1 for Leu-Leu (His-tagged recombinant enzyme, 37°C); Solanum lycopersicum [Gu 2000]
- 351 s-1 for Leu-Tyr (pH 8.5, 37°C, wild-type enzyme); Salmonella enterica [Mathew 2000]
- 37 s-1 for L-phenylalanine-4-nitroanilide (pH 8.5, 50°C); Aspergillus oryzae [Matsushita-Morita 2011]
- 37.79 s-1 for L-arginine-4-methylcoumaryl-7-amide (pH 8.0, 37°C, recombinant GST-tagged enzyme); Babesia gibsoni [Jia 2009]
- 3780 s-1 for Arg-Gly-Asp (His-tagged recombinant enzyme, 37°C); Solanum lycopersicum [Gu 2000]
- 3781 s-1 for Arg-Gly-Asp (His-tagged recombinant enzyme, 37°C); Solanum lycopersicum [Gu 2000]
- 38.7 s-1 for L-alanine-4-methylcoumaryl-7-amide (pH 7.0, 37°C); Eisenia fetida [Chen 2011]
- 4.99 s-1 for L-Met-7-amido-4-methylcoumarin (pH 8.0, 37°C, recombinant His-tagged enzyme); Leishmania amazonensis [Morty 2002]
- 400 s-1 for Leu-Gly (pH 7.4, 25°C); Bos taurus [Cappiello 2004]
- 418 s-1 for Asp-His (pH 8.5, 37°C, wild-type enzyme); Salmonella enterica [Mathew 2000]
- 42 s-1 for Ser-Gly (pH 8.3, 25°C); Bos taurus [Cappiello 2004]
- 45.6 s-1 for glycine-4-methylcoumaryl-7-amide (pH 7.0, 37°C); Eisenia fetida [Chen 2011]
- 468 s-1 for Met-Gly (pH 7.4, 25°C); Bos taurus [Cappiello 2004]
- 486.3 s-1 for Met-Gly (pH 7.4, 25°C); Bos taurus [Cappiello 2004]
- 5.08 s-1 for L-Met-7-amido-4-methylcoumarin (pH 8.0, 37°C, recombinant His-tagged enzyme); Leishmania donovani [Morty 2002]
- 5.4 s-1 for L-Leu-4-nitroanilide (pH 7.5, 50°C); Desulfurococcus amylolyticus [Slutskaya 2012]
- 5.52 s-1 for L-Met-7-amido-4-methylcoumarin (pH 8.0, 37°C, recombinant His-tagged enzyme); Leishmania major [Morty 2002]
- 5.92 s-1 for Leu-p-nitroanilide (wild type enzyme, in 20 mM Tris-HCl buffer (pH 8.0) containing 1 mM NiCl2); Geobacillus kaustophilus [Chi 2008]
- 50.9 s-1 for L-leucine-4-nitroanilide (pH 8.5, 50°C); Aspergillus oryzae [Matsushita-Morita 2011]
- 500 s-1 for Asp-Phe (pH 8.5, 37°C, wild-type enzyme); Salmonella enterica [Mathew 2000]
- 500 s-1 for Asp-Tyr (pH 8.5, 37°C, wild-type enzyme); Salmonella enterica [Mathew 2000]
- 5140 s-1 for Gly-Leu (His-tagged recombinant enzyme, 37°C); Solanum lycopersicum [Gu 2000]
- 5141 s-1 for Gly-Leu (His-tagged recombinant enzyme, 37°C); Solanum lycopersicum [Gu 2000]
- 56.66 s-1 for Cys-Gly (pH 6.9, 25°C); Bos taurus [Cappiello 2004]
- 57 s-1 for Cys-Gly (pH 6.9, 25°C); Bos taurus [Cappiello 2004]
- 6070 s-1 for Arg-Gly-Phe (His-tagged recombinant enzyme, 37°C); Solanum lycopersicum [Gu 2000]
- 6073 s-1 for Arg-Gly-Phe (His-tagged recombinant enzyme, 37°C); Solanum lycopersicum [Gu 2000]
- 666 s-1 for Asp-Leu (pH 8.5, 37°C, wild-type enzyme); Salmonella enterica [Mathew 2000]
- 67 s-1 for Cys-Gly (pH 8.3, 25°C); Bos taurus [Cappiello 2004]
- 675 s-1 for Leu-Gly (pH 8.3, 25°C); Bos taurus [Cappiello 2004]
- 761 s-1 for Asp-Gln (pH 8.5, 37°C, wild-type enzyme); Salmonella enterica [Mathew 2000]
- 8.2 s-1 for L-alanine-4-methylcoumaryl-7-amide (pH 8.0, 37°C, recombinant GST-tagged enzyme); Babesia gibsoni [Jia 2009]
- 866 s-1 for Glu-Leu (pH 8.5, 37°C, wild-type enzyme); Salmonella enterica [Mathew 2000]
- 918 s-1 for Leu-Leu (pH 8.5, 37°C, wild-type enzyme); Salmonella enterica [Mathew 2000]
- 950 s-1 for Asp-Leu-Gly (pH 8.5, 37°C, wild-type enzyme); Salmonella enterica [Mathew 2000]
- 988 s-1 for Met-Gly (pH 8.3, 25°C); Bos taurus [Cappiello 2004]
- 988.3 s-1 for Met-Gly (pH 8.3, 25°C); Bos taurus [Cappiello 2004]
- for L-Met-7-amido-4-methylcoumarin (pH 8.0, 37°C, recombinant His-tagged enzyme); Leishmania major [Morty 2002]

kcat/KM:
- 0.0016 mM-1 s-1 for L-Pro-4-nitroanilide (pH 7.5, 80°C); Thermotoga maritima [Ratnayake 2003]
- 0.0021 mM-1 s-1 for L-Lys-4-nitroanilide (pH 7.5, 35°C); Thermotoga maritima [Ratnayake 2003]
- 0.0023 mM-1 s-1 for L-phenylalanine-4-methylcoumarin-7-amide (pH 8.0, 37°C, recombinant GST-tagged enzyme); Toxoplasma gondii [Jia 2010]
- 0.0025 mM-1 s-1 for L-Leu-4-nitroanilide (pH 7.5, 35°C); Thermotoga maritima [Ratnayake 2003]
- 0.0027 mM-1 s-1 for L-leucine-4-methylcoumaryl-7-amide (pH 8.0, 37°C, recombinant enzyme in presence of Zn2+ and Mg2+, best ion combination at metal binding sites 1 and 2); Plasmodium falciparum [Maric 2009]
- 0.0032 mM-1 s-1 for L-Ala-4-nitroanilide (pH 7.5, 80°C); Thermotoga maritima [Ratnayake 2003]
- 0.0054 mM-1 s-1 for L-lysine-4-methylcoumaryl-7-amide (pH 8.5, 37°C); Cryptosporidium parvum [Kang 2011]
- 0.011 mM-1 s-1 for L-proline-4-methylcoumaryl-7-amide (pH 8.0, 37°C, recombinant GST-tagged enzyme); Babesia gibsoni [Jia 2009]
- 0.013 mM-1 s-1 for L-proline-4-methylcoumarin-7-amide (pH 8.0, 37°C, recombinant GST-tagged enzyme); Toxoplasma gondii [Jia 2010]
- 0.0218 mM-1 s-1 for L-Lys-4-nitroanilide (pH 7.5, 80°C); Thermotoga maritima [Ratnayake 2003]
- 0.024 mM-1 s-1 for L-Leu-4-nitroanilide (pH 7.5, 80°C); Thermotoga maritima [Ratnayake 2003]
- 0.027 mM-1 s-1 for L-Val-4-nitroanilide (pH 8, 20°C); Clonorchis sinensis [Kang 2012]
- 0.038 mM-1 s-1 for L-Ile-4-nitroanilide (pH 8, 20°C); Clonorchis sinensis [Kang 2012]
- 0.0417 mM-1 s-1 for L-alanine-4-methylcoumaryl-7-amide (pH 8.5, 37°C); Cryptosporidium parvum [Kang 2011]
- 0.049 mM-1 s-1 for L-Thr-4-nitroanilide (pH 8, 20°C); Clonorchis sinensis [Kang 2012]
- 0.083 mM-1 s-1 for L-Pro-4-nitroanilide (pH 8, 20°C); Clonorchis sinensis [Kang 2012]
- 0.086 mM-1 s-1 for L-alanine-4-methylcoumaryl-7-amide (pH 8.0, 37°C, recombinant GST-tagged enzyme); Babesia gibsoni [Jia 2009]
- 0.08725 mM-1 s-1 for L-Leu-7-amido-4-methylcoumarin (pH 9, 37°C); Staphylococcus aureus [Carroll 2013]
- 0.092 mM-1 s-1 for L-Pro-4-nitroanilide (pH 8, 20°C); Clonorchis sinensis [Kang 2012]
- 0.095 mM-1 s-1 for L-arginine-4-methylcoumarin-7-amide (pH 8.0, 37°C, recombinant GST-tagged enzyme); Toxoplasma gondii [Jia 2010]
- 0.1 mM-1 s-1 for L-Thr-4-nitroanilide (pH 8, 20°C); Clonorchis sinensis [Kang 2012]
- 0.176 mM-1 s-1 for L-Arg-7-amido-4-methylcoumarin (pH 9, 37°C); Staphylococcus aureus [Carroll 2013]
- 0.18 mM-1 s-1 for L-alanine-4-methylcoumarin-7-amide (pH 8.0, 37°C, recombinant GST-tagged enzyme); Toxoplasma gondii [Jia 2010]
- 0.193 mM-1 s-1 for hArg-7-amido-4-methylcoumarin (pH 9, 37°C); Staphylococcus aureus [Carroll 2013]
- 0.227 mM-1 s-1 for L-phenylalanine-4-methylcoumaryl-7-amide (pH 8.0, 37°C, recombinant GST-tagged enzyme); Babesia gibsoni [Jia 2009]
- 0.297 mM-1 s-1 for Phg-7-amido-4-methylcoumarin (pH 9, 37°C); Staphylococcus aureus [Carroll 2013]
- 0.3061 mM-1 s-1 for L-phenylalanine-4-methylcoumaryl-7-amide (pH 8.5, 37°C); Cryptosporidium parvum [Kang 2011]
- 0.44 mM-1 s-1 for L-Phe-4-nitroanilide (pH 8, 20°C); Clonorchis sinensis [Kang 2012]
- 0.53 mM-1 s-1 for L-Lys-4-nitroanilide (pH 8, 20°C); Clonorchis sinensis [Kang 2012]
- 0.59 mM-1 s-1 for L-Ala-4-nitroanilide (pH 8, 20°C); Clonorchis sinensis [Kang 2012]
- 0.59 mM-1 s-1 for L-Phe-4-nitroanilide (pH 8, 20°C); Clonorchis sinensis [Kang 2012]
- 0.6 mM-1 s-1 for L-Ala-4-nitroanilide (pH 8, 20°C); Clonorchis sinensis [Kang 2012]
- 0.68 mM-1 s-1 for L-Lys-4-nitroanilide (pH 8, 20°C); Clonorchis sinensis [Kang 2012]
- 0.752 mM-1 s-1 for L-arginine-4-methylcoumaryl-7-amide (pH 8.0, 37°C, recombinant GST-tagged enzyme); Babesia gibsoni [Jia 2009]
- 0.7784 mM-1 s-1 for L-methionine-4-methylcoumaryl-7-amide (pH 8.5, 37°C); Cryptosporidium parvum [Kang 2011]
- 0.832 mM-1 s-1 for L-leucine-4-methylcoumarin-7-amide (pH 8.0, 37°C, recombinant GST-tagged enzyme); Toxoplasma gondii [Jia 2010]
- 1.049 mM-1 s-1 for L-leucine-4-methylcoumaryl-7-amide (pH 8.5, 37°C); Cryptosporidium parvum [Kang 2011]
- 1.942 mM-1 s-1 for L-leucine-4-methylcoumaryl-7-amide (pH 8.0, 37°C, recombinant GST-tagged enzyme); Babesia gibsoni [Jia 2009]
- 1040 mM-1 s-1 for L-Leu-7-amido-4-methylcoumarin (native enzyme, pH 7.5, 37°C); Trypanosoma cruzi [Cadavid-Restrepo 2011]
- 120 mM-1 s-1 for glycine-4-methylcoumaryl-7-amide (pH 7.0, 37°C); Eisenia fetida [Chen 2011]
- 1400 mM-1 s-1 for L-arginine-4-methylcoumaryl-7-amide (pH 7.0, 37°C); Eisenia fetida [Chen 2011]
- 15.8 mM-1 s-1 for L-Leu-4-nitroanilide (pH 7.5, 50°C, enzyme activated by heating at 70°C); Desulfurococcus amylolyticus [Slutskaya 2012]
- 190 mM-1 s-1 for L-Leu-7-amido-4-methylcoumarin (recombinant enzyme, pH 7.5, 37°C); Trypanosoma cruzi [Cadavid-Restrepo 2011]
- 209 mM-1 s-1 for L-leucine-4-nitroanilide (pH 8.5, 50°C); Aspergillus oryzae [Matsushita-Morita 2011]
- 2300 mM-1 s-1 for L-leucine-4-methylcoumaryl-7-amide (pH 7.0, 37°C); Eisenia fetida [Chen 2011]
- 250 mM-1 s-1 for L-tyrosine-4-methylcoumaryl-7-amide (pH 7.0, 37°C); Eisenia fetida [Chen 2011]
- 3 mM-1 s-1 for L-Leu-4-nitroanilide (pH 7.5, 50°C); Desulfurococcus amylolyticus [Slutskaya 2012]
- 3 mM-1 s-1 for L-Met-4-nitroanilide (pH 8, 20°C); Clonorchis sinensis [Kang 2012]
- 3.14 mM-1 s-1 for L-arginyl-7-amido-4-methylcoumarin (pH 8.0, 37°C, recombinant enzyme); Acanthamoeba castellanii [Lee 2015]
- 3.7 mM-1 s-1 for L-Met-4-nitroanilide (pH 8, 20°C); Clonorchis sinensis [Kang 2012]
- 50 mM-1 s-1 for L-proline-4-methylcoumaryl-7-amide (pH 7.0, 37°C); Eisenia fetida [Chen 2011]
- 51.68 mM-1 s-1 for L-phenylalanine-4-nitroanilide (pH 8.5, 50°C); Aspergillus oryzae [Matsushita-Morita 2011]
- 6.3 mM-1 s-1 for L-Leu-4-nitroanilide (pH 8, 20°C); Clonorchis sinensis [Kang 2012]
- 61.5 mM-1 s-1 for L-leucyl-7-amido-4-methylcoumarin (pH 8.0, 37°C, recombinant enzyme); Acanthamoeba castellanii [Lee 2015]
- 7.7 mM-1 s-1 for L-Leu-4-nitroanilide (pH 8, 20°C); Clonorchis sinensis [Kang 2012]
- 720 mM-1 s-1 for L-alanine-4-methylcoumaryl-7-amide (pH 7.0, 37°C); Eisenia fetida [Chen 2011]
- 80 mM-1 s-1 for L-valine-4-methylcoumaryl-7-amide (pH 7.0, 37°C); Eisenia fetida [Chen 2011]
- 86.8 mM-1 s-1 for L-methionyl-7-amido-4-methylcoumarin (pH 8.0, 37°C, recombinant enzyme); Acanthamoeba castellanii [Lee 2015]

References:
[Ogata 1996] Ogata, K.; Ohno, R.; Morioka, S.; Terao, K. Further study on association of 5SrRNA-L5 protein complex and methionyl-tRNA to methionyl-tRNA synthetase in the macromolecular aminoacyl-tRNA synthetase complex (1996), J. Biochem., 120, 869-880.
[Delange 1971] Delange, R.J.; Smith, E.L. Leucine aminopeptidase and other N-terminal exopeptidases (1971), The Enzymes, 2nd Ed. (Boyer, P. D. , Lardy, H. , Myrbäck, K. , eds. ), 3, 81-118.
[Prescott 1976] Prescott, J.M.; Wilkes, S.H. Aeromonas aminopeptidase (1976), Methods Enzymol., 45, 530-543.
[Ludewig 1987] Ludewig, M.; Fricke, B.; Aurich, H. Leucine aminopeptidase in intracytoplasmic membranes of Acinetobacter calcoaceticus (1987), J. Basic Microbiol., 27, 557-563.
[Kohno 1986] Kohno, H.; Kanda, S.; Kanno, T. Immunoaffininty purification and characterization of leucine aminopeptidase from human liver (1986), J. Biol. Chem., 61, 10744-10748.
[Kohno 1985] Kohno, H.; Kanno, T. Properties and activities of aminopeptidases in normal and mitogen-stimulated human lymphocytes (1985), Biochem. J., 226, 59-65.
[Machuga 1984] Machuga, E.J.; Ives, D.H. Isolation and characterization of an aminopeptidase from Lactobacillus acidophilus (1984), Biochim. Biophys. Acta, 789, 26-36.
[Hanson 1976] Hanson, H.; Frohne, M. Crystalline leucine aminopeptidase from lens (1976), Methods Enzymol., 45, 504-521.
[Mikkonen 1992] Mikkonen, A. Purification and characterization of leucine aminopeptidase from kidney bean cotyledons (1992), Physiol. Plant., 84, 393-398.
[Xu 1990] Xu, Y.Z.; Shawar, S.M.; Dresden, M.H. Schistosoma mansoni: Purification and characterization of a membrane-associated leucine aminopeptidase (1990), Exp. Parasitol., 70, 124-133.
[Mathew 2000] Mathew, Z.; Knox, T.M.; Miller, C.G. Salmonella enterica serovar Typhimurium peptidase B is a leucyl aminopeptidase with specificity for acidic amino acids (2000), J. Bacteriol., 182, 3383-3393.
[Cappiello 2004] Cappiello, M.; Lazzarotti, A.; Buono, F.; Scaloni, A.; D'ambrosio, C.; Amodeo, P.; Mendez, B.L.; Pelosi, P.; Del Corso, A.; Mura, U. New role for leucyl aminopeptidase in glutathione turnover (2004), Biochem. J., 378, 35-44.
[Gu 2000] Gu, Y.Q.; Walling, L.L. Specificity of the wound-induced leucine aminopeptidase (LAP-A) of tomato. Activity on dipeptide and tripeptide substrates (2000), Eur. J. Biochem., 267, 1178-1187.
[Gu 2002] Gu, Y.Q.; Walling, L.L. Identification of residues critical for activity of the wound-induced leucine aminopeptidase (LAP-A) of tomato (2002), Eur. J. Biochem., 269, 1630-1640.
[Morty 2002] Morty, R.E.; Morehead, J. Cloning and characterization of a leucyl aminopeptidase from three pathogenic Leishmania species (2002), J. Biol. Chem., 29, 26057-26065.
[Arima 2000] Arima, K.; Uchikoba, T.; Shimada, M.; Yonezawa, H.; Kaneda, M. Purification and some properties of an aminopeptidase from the seeds of Cannabis sativa (2000), Biosci. Biotechnol. Biochem., 64, 1055-1057.
[Straeter 2004a] Straeter, N.; Lipscomb, W.N. Leucine aminopeptidase (2004), Handbook of Metalloproteins (Messerschmidt, A. ; Huber R. Wieghardt, K. ; Poulos, T. , eds. ) Wiley, 3, 199-207.
[Pokharel 2008] Pokharel, D.R.; Rathaur, S. Purification and characterization of a leucine aminopeptidase from the bovine filarial parasite Setaria cervi (2008), Acta Trop., 106, 1-8.
[Herrera-Camacho 2007] Herrera-Camacho, I.; Rosas-Murrieta, N.H.; Rojo-Dominguez, A.; Millan, L.; Reyes-Leyva, J.; Santos-Lopez, G.; Suarez-Rendueles, P. Biochemical characterization and structural prediction of a novel cytosolic leucyl aminopeptidase of the M17 family from Schizosaccharomyces pombe (2007), FEBS J., 274, 6228-6240.
[Stack 2007] Stack, C.M.; Lowther, J.; Cunningham, E.; Donnelly, S.; Gardiner, D.L.; Trenholme, K.R.; Skinner-Adams, T.S.; Teuscher, F.; Grembecka, J.; Mucha, A.; Kafarski, P.; Lua, L.; Bell, A.; Dalton, J.P. Characterization of the Plasmodium falciparum M17 leucyl aminopeptidase. A protease involved in amino acid regulation with potential for antimalarial drug development (2007), J. Biol. Chem., 282, 2069-2080.
[Chi 2008] Chi, M.C.; Ong, P.L.; Hsu, W.H.; Chen, Y.H.; Huang, H.B.; Lin, L.L. Role of the invariant Asn345 and Asn435 residues in a leucine aminopeptidase from Bacillus kaustophilus as evaluated by site-directed mutagenesis (2008), Int. J. Biol. Macromol., 43, 481-487.
[Wu 2008] Wu, G.P.; Cao, M.J.; Chen, Y.; Liu, B.X.; Su, W.J. Leucine aminopeptidase from red sea bream (Pagrus major) skeletal muscle: purification, characterization, cellular location, and tissue distribution (2008), J. Agric. Food Chem., 56, 9653-9660.
[Huang 2009] Huang, H.; Tanaka, H.; Hammock, B.D.; Morisseau, C. Novel and highly sensitive fluorescent assay for leucine aminopeptidases (2009), Anal. Biochem., 391, 11-16.
[Maric 2009] Maric, S.; Donnelly, S.M.; Robinson, M.W.; Skinner-Adams, T.; Trenholme, K.R.; Gardiner, D.L.; Dalton, J.P.; Stack, C.M.; Lowther, J. The M17 leucine aminopeptidase of the malaria parasite Plasmodium falciparum: importance of active site metal ions in the binding of substrates and inhibitors (2009), Biochemistry, 48, 5435-5439.
[Laslo 2009] Laslo, A.C.; Ganea, E.; Obinger, C. Refolding of hexameric porcine leucine aminopeptidase using a cationic detergent and dextrin-10 as artificial chaperones (2009), J. Biotechnol., 140, 162-168.
[Jia 2010] Jia, H.; Nishikawa, Y.; Luo, Y.; Yamagishi, J.; Sugimoto, C.; Xuan, X. Characterization of a leucine aminopeptidase from Toxoplasma gondii (2010), Mol. Biochem. Parasitol., 170, 1-6.
[Jia 2009] Jia, H.; Terkawi, M.A.; Aboge, G.O.; Goo, Y.K.; Luo, Y.; Li, Y.; Yamagishi, J.; Nishikawa, Y.; Igarashi, I.; Sugimoto, C.; Fujisaki, K.; Xuan, X. Characterization of a leucine aminopeptidase of Babesia gibsoni (2009), Parasitology, 136, 945-952.
[Yoon 2011] Yoon, H.Y.; Shim, S.H.; Baek, L.J.; Hong, J.I. Small-molecule probe using dual signals to monitor leucine aminopeptidase activity (2011), Bioorg. Med. Chem. Lett., 21, 2403-2405.
[Cadavid-Restrepo 2011] Cadavid-Restrepo, G.; Gastardelo, T.; Faudry, E.; De Almeida, H.; Bastos, I.; Negreiros, R.; Lima, M.; Assump?ß?£o, T.; Almeida, K.; Ragno, M.; Ebel, C.; Ribeiro, B.; Felix, C.; Santana, J. The major leucyl aminopeptidase of Trypanosoma cruzi (LAPTc) assembles into a homohexamer and belongs to the M17 family of metallopeptidases (2011), BMC Biochem., 12, 46.
[Matsushita-Morita 2011] Matsushita-Morita, M.; Tada, S.; Suzuki, S.; Hattori, R.; Marui, J.; Furukawa, I.; Yamagata, Y.; Amano, H.; Ishida, H.; Takeuchi, M.; Kashiwagi, Y.; Kusumoto, K. Overexpression and characterization of an extracellular leucine aminopeptidase from Aspergillus oryzae (2011), Curr. Microbiol., 62, 557-564.
[Kang 2011] Kang, J.; Ju, H.; Sohn, W.; Na, B. Molecular cloning and characterization of a M17 leucine aminopeptidase of Cryptosporidium parvum (2011), Parasitology, 138, 682-690.
[Chen 2011] Chen, S.; Cao, M.; Su, W.; Wu, G. Purification and characterization of a novel leucine aminopeptidase from the earthworm Eisenia foetida (2011), Process Biochem., 46, 1641-1648.
[Slutskaya 2012] Slutskaya, E.S.; Bezsudnova, E.Y.; Mardanov, A.V.; Gumerov, V.M.; Rakitina, T.V.; Popov, V.O.; Lipkin, V.M. Characterization of a novel M42 aminopeptidase from crenarchaeon Desulfurococcus kamchatkensis (2012), Dokl. Biochem. Biophys., 442, 30-32.
[Carroll 2013] Carroll, R.K.; Veillard, F.; Gagne, D.T.; Lindenmuth, J.M.; Poreba, M.; Drag, M.; Potempa, J.; Shaw, L.N. The Staphylococcus aureus leucine aminopeptidase is localized to the bacterial cytosol and demonstrates a broad substrate range that extends beyond leucine (2013), Biol. Chem., 394, 791-803.
[Kang 2012] Kang, J.; Ju, H.; Ju, J.; Sohn, W.; Kim, T.; Bahk, Y.; Hong, S.; Na, B. Comparative biochemical and functional properties of two leucine aminopeptidases of Clonorchis sinensis (2012), Mol. Biochem. Parasitol., 182, 17-26.
[Ratnayake 2003] Ratnayake, S.; Selvarkumar, P.; Hayashi, K. A putative proline iminopeptidase of Thermotoga maritima is a leucine aminopeptidase with lysine-p-nitroanilide hydrolyzing activity (2003), Enzyme Microb. Technol., 32, 414-421 .
[Lee 2015] Lee, Y.R.; Na, B.K.; Moon, E.K.; Song, S.M.; Joo, S.Y.; Kong, H.H.; Goo, Y.K.; Chung, D.I.; Hong, Y. Essential role for an M17 leucine aminopeptidase in encystation of Acanthamoeba castellanii (2015), PLoS ONE, 10, e0129884 .